# Chimaphila umbellata, populus tremula, pulsatilla pratensis mill, equisetum arvense and wheat germ oil
KEGG drug D08712
Also called: Nerset (TN)

[Properties]
Source: Chimaphila umbellata, Populus tremula, Pulsatilla pratensis mill, Equisetum arvense, Wheat
Component: Chimaphila umbellata, Populus tremula, Pulsatilla pratensis mill, Equisetum arvense, Wheat germ oil

[Efficacy]
Antipollakisuria, Overactive bladder agent

[Classification]
Therapeutic category of drugs in Japan > 2  Agents affecting individual organs > 25  Urogenital and anal organ agents > 259  Miscellaneous > 2590  Miscellaneous

[Comment]
Therapeutic category: 2590
Product: D08712<JP>

[Cross-references]
PubChem: 96025395
